arsenite (part 2 of 2)
Caenorhabditis elegans, Comparative Toxicogenomics Database, MeSH C015001

- [sodium arsenite results in increased abundance of arsenite] which results in increased expression of MTL-2 mRNA (PMID 23534459)
- [sodium arsenite results in increased abundance of arsenite] which results in decreased expression of MYO-2 mRNA (PMID 23534459)
- [sodium arsenite results in increased abundance of arsenite] which results in decreased expression of MYO-6 mRNA (PMID 23534459)
- [sodium arsenite results in increased abundance of arsenite] which results in decreased expression of NAS-30 mRNA (PMID 23534459)
- [sodium arsenite results in increased abundance of arsenite] which results in decreased expression of NAS-38 mRNA (PMID 23534459)
- NHR-49 mutant form results in increased susceptibility to arsenite (PMID 23957350)
- [sodium arsenite results in increased abundance of arsenite] which results in increased expression of NLP-27 mRNA (PMID 23534459)
- [sodium arsenite results in increased abundance of arsenite] which results in increased expression of NLP-28 mRNA (PMID 23534459)
- [sodium arsenite results in increased abundance of arsenite] which results in increased expression of NLP-29 mRNA (PMID 23534459)
- [sodium arsenite results in increased abundance of arsenite] which results in increased expression of NLP-30 mRNA (PMID 23534459)
- [sodium arsenite results in increased abundance of arsenite] which results in increased expression of NLP-31 mRNA (PMID 23534459)
- [sodium arsenite results in increased abundance of arsenite] which results in increased expression of NLP-33 mRNA (PMID 23534459)
- [sodium arsenite results in increased abundance of arsenite] which results in increased expression of NLP-39 mRNA (PMID 23534459)
- [sodium arsenite results in increased abundance of arsenite] which results in decreased expression of NSPC-17 mRNA (PMID 23534459)
- [sodium arsenite results in increased abundance of arsenite] which results in increased expression of NSPE-1 mRNA (PMID 23534459)
- [sodium arsenite results in increased abundance of arsenite] which results in decreased expression of NSSP-66 mRNA (PMID 23534459)
- [sodium arsenite results in increased abundance of arsenite] which results in decreased expression of OLRN-1 mRNA (PMID 23534459)
- [sodium arsenite results in increased abundance of arsenite] which results in decreased expression of OSM-9 mRNA (PMID 23534459)
- [sodium arsenite results in increased abundance of arsenite] which results in increased expression of OSTF-4 mRNA (PMID 23534459)
- [sodium arsenite results in increased abundance of arsenite] which results in decreased expression of PANA-1 mRNA (PMID 23534459)
- [sodium arsenite results in increased abundance of arsenite] which results in decreased expression of PHAT-2 mRNA (PMID 23534459)
- [sodium arsenite results in increased abundance of arsenite] which results in decreased expression of PHAT-4 mRNA (PMID 23534459)
- [sodium arsenite results in increased abundance of arsenite] which results in decreased expression of PHAT-5 mRNA (PMID 23534459)
- PMK-1 protein results in increased susceptibility to arsenite (PMID 18597494)
- [sodium arsenite results in increased abundance of arsenite] which results in decreased expression of PQN-71 mRNA (PMID 23534459)
- [sodium arsenite results in increased abundance of arsenite] which results in decreased expression of PQN-74 mRNA (PMID 23534459)
- [SKN-1 protein affects the susceptibility to arsenite] which affects the expression of PTPS-1 mRNA (PMID 23957350)
- [sodium arsenite results in increased abundance of arsenite] which results in decreased expression of PTR-18 mRNA (PMID 23534459)
- [sodium arsenite results in increased abundance of arsenite] which results in decreased expression of QUI-1 mRNA (PMID 23534459)
- [sodium arsenite results in increased abundance of arsenite] which results in decreased expression of R05A10.1 mRNA (PMID 23534459)
- [sodium arsenite results in increased abundance of arsenite] which results in decreased expression of R12E2.7 mRNA (PMID 23534459)
- [sodium arsenite results in increased abundance of arsenite] which results in decreased expression of R74.2 mRNA (PMID 23534459)
- [sodium arsenite results in increased abundance of arsenite] which results in decreased expression of RAM-2 mRNA (PMID 23534459)
- [sodium arsenite results in increased abundance of arsenite] which results in increased expression of RBM-3.1 mRNA (PMID 23534459)
- [sodium arsenite results in increased abundance of arsenite] which results in decreased expression of ROL-6 mRNA (PMID 23534459)
- [sodium arsenite results in increased abundance of arsenite] which results in decreased expression of ROL-8 mRNA (PMID 23534459)
- [sodium arsenite results in increased abundance of arsenite] which results in increased expression of ROMO-1 mRNA (PMID 23534459)
- [sodium arsenite results in increased abundance of arsenite] which results in increased expression of RPB-10 mRNA (PMID 23534459)
- [sodium arsenite results in increased abundance of arsenite] which results in increased expression of RPB-12 mRNA (PMID 23534459)
- [sodium arsenite results in increased abundance of arsenite] which results in increased expression of RPL-29 mRNA (PMID 23534459)
- [sodium arsenite results in increased abundance of arsenite] which results in increased expression of RPL-36A mRNA (PMID 23534459)
- [sodium arsenite results in increased abundance of arsenite] which results in increased expression of RPL-37A mRNA (PMID 23534459)
- [sodium arsenite results in increased abundance of arsenite] which results in increased expression of RPL-38 mRNA (PMID 23534459)
- [sodium arsenite results in increased abundance of arsenite] which results in increased expression of RPL-39 mRNA (PMID 23534459)
- [sodium arsenite results in increased abundance of arsenite] which results in increased expression of RPS-21 mRNA (PMID 23534459)
- [sodium arsenite results in increased abundance of arsenite] which results in increased expression of RPS-27 mRNA (PMID 23534459)
- [sodium arsenite results in increased abundance of arsenite] which results in increased expression of RPS-28 mRNA (PMID 23534459)
- [sodium arsenite results in increased abundance of arsenite] which results in increased expression of RPS-29 mRNA (PMID 23534459)
- SEK-1 protein results in increased susceptibility to arsenite (PMID 18597494)
- [sodium arsenite results in increased abundance of arsenite] which results in increased expression of SERP-1.2 mRNA (PMID 23534459)
- SKN-1 protein affects the reaction [arsenite results in decreased expression of TRXR-2 mRNA] (PMID 33881688)
- SKN-1 protein affects the reaction [arsenite results in decreased expression of XBP-1 mRNA] (PMID 33881688)
- SKN-1 protein affects the susceptibility to arsenite (PMID 23957350, 33881688)
- [SKN-1 protein affects the susceptibility to arsenite] which affects the expression of Y71F9B.1 mRNA (PMID 23957350)
- SKN-1 protein affects the susceptibility to [sodium arsenite results in increased abundance of arsenite] (PMID 23534459)
- [sodium arsenite results in increased abundance of arsenite] which results in decreased expression of SLO-1 mRNA (PMID 23534459)
- [sodium arsenite results in increased abundance of arsenite] which results in increased expression of SNR-6 mRNA (PMID 23534459)
- [sodium arsenite results in increased abundance of arsenite] which results in increased expression of SNR-7 mRNA (PMID 23534459)
- SOC-1 protein affects the reaction [arsenite results in decreased susceptibility to Aldicarb] (PMID 30782598)
- SOC-2 protein affects the reaction [arsenite results in decreased susceptibility to Aldicarb] (PMID 30782598)
- SOS-1 protein affects the reaction [arsenite results in decreased susceptibility to Aldicarb] (PMID 30782598)
- [sodium arsenite results in increased abundance of arsenite] which results in increased expression of SPEX-3 mRNA (PMID 23534459)
- [sodium arsenite results in increased abundance of arsenite] which results in increased expression of SPP-17 mRNA (PMID 23534459)
- [sodium arsenite results in increased abundance of arsenite] which results in decreased expression of SQT-1 mRNA (PMID 23534459)
- [sodium arsenite results in increased abundance of arsenite] which results in decreased expression of SUPS-1 mRNA (PMID 23534459)
- [sodium arsenite results in increased abundance of arsenite] which results in decreased expression of SURO-1 mRNA (PMID 23534459)
- [sodium arsenite results in increased abundance of arsenite] which results in decreased expression of T06A1.1 mRNA (PMID 23534459)
- [sodium arsenite results in increased abundance of arsenite] which results in decreased expression of T06A4.3 mRNA (PMID 23534459)
- [sodium arsenite results in increased abundance of arsenite] which results in decreased expression of T06D8.10 mRNA (PMID 23534459)
- [sodium arsenite results in increased abundance of arsenite] which results in increased expression of T07A9.15 mRNA (PMID 23534459)
- [sodium arsenite results in increased abundance of arsenite] which results in increased expression of T12B5.15 mRNA (PMID 23534459)
- [sodium arsenite results in increased abundance of arsenite] which results in decreased expression of T14A8.2 mRNA (PMID 23534459)
- [sodium arsenite results in increased abundance of arsenite] which results in decreased expression of T19C3.2 mRNA (PMID 23534459)
- [sodium arsenite results in increased abundance of arsenite] which results in decreased expression of T21B6.3 mRNA (PMID 23534459)
- [sodium arsenite results in increased abundance of arsenite] which results in decreased expression of T21C9.9 mRNA (PMID 23534459)
- [sodium arsenite results in increased abundance of arsenite] which results in increased expression of T23G11.11 mRNA (PMID 23534459)
- [sodium arsenite results in increased abundance of arsenite] which results in decreased expression of T25E4.1 mRNA (PMID 23534459)
- [sodium arsenite results in increased abundance of arsenite] which results in increased expression of T27A1.1 mRNA (PMID 23534459)
- [sodium arsenite results in increased abundance of arsenite] which results in decreased expression of TAG-68 mRNA (PMID 23534459)
- [sodium arsenite results in increased abundance of arsenite] which results in increased expression of TIN-9.1 mRNA (PMID 23534459)
- [sodium arsenite results in increased abundance of arsenite] which results in increased expression of TOMM-7 mRNA (PMID 23534459)
- [sodium arsenite results in increased abundance of arsenite] which results in decreased expression of TWNK-1 mRNA (PMID 23534459)
- [sodium arsenite results in increased abundance of arsenite] which results in increased expression of TXT-14 mRNA (PMID 23534459)
- [sodium arsenite results in increased abundance of arsenite] which results in increased expression of UBL-5 mRNA (PMID 23534459)
- [sodium arsenite results in increased abundance of arsenite] which results in increased expression of UCR-11 mRNA (PMID 23534459)
- [sodium arsenite results in increased abundance of arsenite] which results in decreased expression of UGT-55 mRNA (PMID 23534459)
- [sodium arsenite results in increased abundance of arsenite] which results in decreased expression of UNC-1 mRNA (PMID 23534459)
- [sodium arsenite results in increased abundance of arsenite] which results in decreased expression of UNC-25 mRNA (PMID 23534459)
- [sodium arsenite results in increased abundance of arsenite] which results in decreased expression of UNC-41 mRNA (PMID 23534459)
- [sodium arsenite results in increased abundance of arsenite] which results in decreased expression of UNC-9 mRNA (PMID 23534459)
- [sodium arsenite results in increased abundance of arsenite] which results in decreased expression of UNC-93 mRNA (PMID 23534459)
- [sodium arsenite results in increased abundance of arsenite] which results in decreased expression of W08E12.6 mRNA (PMID 23534459)
- [sodium arsenite results in increased abundance of arsenite] which results in decreased expression of WRT-1 mRNA (PMID 23534459)
- [sodium arsenite results in increased abundance of arsenite] which results in decreased expression of Y106G6G.2 mRNA (PMID 23534459)
- [sodium arsenite results in increased abundance of arsenite] which results in increased expression of Y119D3B.21 mRNA (PMID 23534459)
- [sodium arsenite results in increased abundance of arsenite] which results in increased expression of Y37H9A.5 mRNA (PMID 23534459)
- [sodium arsenite results in increased abundance of arsenite] which results in increased expression of Y38E10A.24 mRNA (PMID 23534459)
- [sodium arsenite results in increased abundance of arsenite] which results in increased expression of Y39A3CL.3 mRNA (PMID 23534459)
- [sodium arsenite results in increased abundance of arsenite] which results in decreased expression of Y45F10D.2 mRNA (PMID 23534459)
- [sodium arsenite results in increased abundance of arsenite] which results in decreased expression of Y47D7A.13 mRNA (PMID 23534459)
- [sodium arsenite results in increased abundance of arsenite] which results in decreased expression of Y47G6A.15 mRNA (PMID 23534459)
- [sodium arsenite results in increased abundance of arsenite] which results in decreased expression of Y53F4B.27 mRNA (PMID 23534459)
- [sodium arsenite results in increased abundance of arsenite] which results in increased expression of Y59E9AR.1 mRNA (PMID 23534459)
- [sodium arsenite results in increased abundance of arsenite] which results in increased expression of Y59E9AR.7 mRNA (PMID 23534459)
- [sodium arsenite results in increased abundance of arsenite] which results in increased expression of Y71H2B.4 mRNA (PMID 23534459)
- [sodium arsenite results in increased abundance of arsenite] which results in decreased expression of Y97E10AR.1 mRNA (PMID 23534459)
- [sodium arsenite results in increased abundance of arsenite] which results in decreased expression of Y97E10C.1 mRNA (PMID 23534459)
- [sodium arsenite results in increased abundance of arsenite] which results in decreased expression of ZC123.1 mRNA (PMID 23534459)
- [sodium arsenite results in increased abundance of arsenite] which results in decreased expression of ZC434.3 mRNA (PMID 23534459)
- [sodium arsenite results in increased abundance of arsenite] which results in decreased expression of ZC581.9 mRNA (PMID 23534459)
- [sodium arsenite results in increased abundance of arsenite] which results in increased expression of ZIG-7 mRNA (PMID 23534459)
- [sodium arsenite results in increased abundance of arsenite] which results in decreased expression of ZK154.1 mRNA (PMID 23534459)
- [sodium arsenite results in increased abundance of arsenite] which results in decreased expression of ZK180.5 mRNA (PMID 23534459)
- [sodium arsenite results in increased abundance of arsenite] which results in decreased expression of ZK180.6 mRNA (PMID 23534459)
- [sodium arsenite results in increased abundance of arsenite] which results in increased expression of ZK512.4 mRNA (PMID 23534459)
- [sodium arsenite results in increased abundance of arsenite] which results in decreased expression of ZK675.4 mRNA (PMID 23534459)
- [sodium arsenite results in increased abundance of arsenite] which results in decreased expression of ZK829.3 mRNA (PMID 23534459)
- [sodium arsenite results in increased abundance of arsenite] which results in decreased expression of ZK84.1 mRNA (PMID 23534459)

Effects on cell and tissue processes:
- [EAT-3 gene mutant form results in increased susceptibility to arsenite] which results in decreased ATP biosynthetic process, in Mitochondria (PMID 28602540)
- [FZO-1 gene mutant form results in increased susceptibility to arsenite] which results in decreased ATP biosynthetic process, in Mitochondria (PMID 28602540)
- [sodium arsenite results in increased abundance of arsenite] which affects cellular response to heat (PMID 23534459)
- arsenite results in increased citrate synthase activity (PMID 28602540)
- DRP-1 protein affects the reaction [arsenite results in increased citrate synthase activity] (PMID 28602540)
- EAT-3 protein affects the reaction [arsenite results in increased citrate synthase activity] (PMID 28602540)
- FZO-1 protein affects the reaction [arsenite results in increased citrate synthase activity] (PMID 28602540)
- Acetylcysteine affects the reaction [[sodium arsenite results in increased abundance of arsenite] which affects determination of adult lifespan] (PMID 23534459)
- arsenite results in increased determination of adult lifespan, in Tissues (PMID 26796881)
- Butylated Hydroxyanisole affects the reaction [[sodium arsenite results in increased abundance of arsenite] which affects determination of adult lifespan] (PMID 23534459)
- [DAF-1 protein affects the susceptibility to [sodium arsenite results in increased abundance of arsenite]] which affects determination of adult lifespan (PMID 23534459)
- MTL-2 protein affects the reaction [[sodium arsenite results in increased abundance of arsenite] which affects determination of adult lifespan] (PMID 23534459)
- [SKN-1 protein affects the susceptibility to [sodium arsenite results in increased abundance of arsenite]] which affects determination of adult lifespan (PMID 23534459)
- [sodium arsenite results in increased abundance of arsenite] which affects determination of adult lifespan (PMID 23534459)
- TIN-9.1 protein affects the reaction [[sodium arsenite results in increased abundance of arsenite] which affects determination of adult lifespan] (PMID 23534459)
- [sodium arsenite results in increased abundance of arsenite] which affects glutathione metabolic process, in Body Regions (PMID 23534459)
- [[sodium arsenite results in increased abundance of arsenite] which affects glutathione metabolic process] which results in increased abundance of Glutathione, in Body Regions (PMID 23534459)
- [arsenite results in increased abundance of Arsenic] which results in increased histone H3-K4 dimethylation, in Body Regions (PMID 32142838)
- [[arsenite results in increased abundance of Arsenic] which results in increased histone H3-K4 dimethylation] which results in decreased expression of FDGT-1 mRNA, in Body Regions (PMID 32142838)
- arsenite results in increased histone H3-K4 dimethylation, in Tissues (PMID 27579588)
- [sodium arsenite results in increased abundance of arsenite] which affects hydrogen peroxide metabolic process, in Extracellular Space (PMID 23534459)
- [[sodium arsenite results in increased abundance of arsenite] which affects hydrogen peroxide metabolic process] which results in increased export of Hydrogen Peroxide, in Extracellular Space (PMID 23534459)
- 3-methyladenine inhibits the reaction [FZO-1 protein affects the reaction [arsenite results in decreased larval development]] (PMID 28602540)
- arsenite results in decreased larval development (PMID 28602540)
- DRP-1 protein affects the reaction [arsenite results in decreased larval development] (PMID 28602540)
- EAT-3 protein affects the reaction [arsenite results in decreased larval development] (PMID 28602540)
- FZO-1 protein affects the reaction [arsenite results in decreased larval development] (PMID 28602540)
- mitoquinone inhibits the reaction [DRP-1 protein affects the reaction [arsenite results in decreased larval development]] (PMID 28602540)
- mitoquinone inhibits the reaction [EAT-3 protein affects the reaction [arsenite results in decreased larval development]] (PMID 28602540)
- arsenite results in increased lipid oxidation, in Tissues (PMID 26796881)
- [arsenite results in increased lipid oxidation] which results in increased abundance of Lipid Peroxides, in Tissues (PMID 26796881)
- arsenite inhibits the reaction [Aldicarb results in decreased locomotion involved in locomotory behavior] (PMID 30782598)
- DAF-2 protein affects the reaction [arsenite inhibits the reaction [Aldicarb results in decreased locomotion involved in locomotory behavior]] (PMID 30782598)
- EGL-15 protein affects the reaction [arsenite inhibits the reaction [Aldicarb results in decreased locomotion involved in locomotory behavior]] (PMID 30782598)
- EGL-17 protein affects the reaction [arsenite inhibits the reaction [Aldicarb results in decreased locomotion involved in locomotory behavior]] (PMID 30782598)
- EGL-17 protein affects the reaction [LET-756 protein affects the reaction [arsenite inhibits the reaction [Aldicarb results in decreased locomotion involved in locomotory behavior]]] (PMID 30782598)
- LET-756 protein affects the reaction [arsenite inhibits the reaction [Aldicarb results in decreased locomotion involved in locomotory behavior]] (PMID 30782598)
- SOC-1 protein affects the reaction [arsenite inhibits the reaction [Aldicarb results in decreased locomotion involved in locomotory behavior]] (PMID 30782598)
- SOC-2 protein affects the reaction [arsenite inhibits the reaction [Aldicarb results in decreased locomotion involved in locomotory behavior]] (PMID 30782598)
- [sodium arsenite results in increased abundance of arsenite] which affects locomotion involved in locomotory behavior (PMID 23534459)
- SOS-1 protein affects the reaction [arsenite inhibits the reaction [Aldicarb results in decreased locomotion involved in locomotory behavior]] (PMID 30782598)
- [[arsenite results in increased abundance of Arsenic] which affects metabolic process] which results in decreased abundance of Glucose-6-Phosphate, in Body Regions (PMID 32142838)
- [[arsenite results in increased abundance of Arsenic] which affects metabolic process] which results in increased abundance of Glucose, in Body Regions (PMID 32142838)
- arsenite results in increased multicellular organism aging, in Tissues (PMID 26796881)
- arsenite results in increased negative regulation of brood size, in Genitalia (PMID 27579588)
- arsenite results in increased negative regulation of defecation, in Digestive System (PMID 26796881)
- arsenite results in decreased nematode larval development, in Body Regions (PMID 33881688)
- arsenite results in increased pigment accumulation in tissues, in Intestines (PMID 26796881)
- [arsenite results in increased pigment accumulation in tissues] which results in increased abundance of Lipofuscin, in Intestines (PMID 26796881)
- arsenite results in increased positive regulation of reactive oxygen species biosynthetic process, in Tissues (PMID 26796881)
- [EAT-3 gene mutant form results in increased susceptibility to arsenite] which results in decreased pyruvate dehydrogenase activity, in Mitochondria (PMID 28602540)
- [FZO-1 gene mutant form results in increased susceptibility to arsenite] which results in decreased pyruvate dehydrogenase activity, in Mitochondria (PMID 28602540)
- Butylated Hydroxyanisole inhibits the reaction [[[sodium arsenite results in increased abundance of arsenite] which affects reactive oxygen species metabolic process] which results in increased abundance of Reactive Oxygen Species], in Mitochondria (PMID 23534459)
- [sodium arsenite results in increased abundance of arsenite] which affects reactive oxygen species metabolic process, in Mitochondria (PMID 23534459)
- [[sodium arsenite results in increased abundance of arsenite] which affects reactive oxygen species metabolic process] which results in increased abundance of Reactive Oxygen Species, in Mitochondria (PMID 23534459)
- arsenite results in decreased reproduction (PMID 28602540)
- DRP-1 protein affects the reaction [arsenite results in decreased reproduction] (PMID 28602540)
- [sodium arsenite results in increased abundance of arsenite] which affects response to paraquat (PMID 23534459)
